Subunit: ALKBH7
Organism: Homo sapiens

Complexes listed under this subunit:
1. ALKBH7 x3 [PDB; PDB:4qkd, PDB:4qkf, PDB:4qkb]